MNXR194248: reaction in the MetaNetX namespace

Reaction: L-alanine + acetoacetate = pyruvate + 3-aminobutanoate
Mass and charge balanced.

The same reaction in each source database:
- Rhea 64308: 3-aminobutanoate + pyruvate = acetoacetate + L-alanine
